One subsystem of Sco-GEM, a genome-scale metabolic model of Streptomyces coelicolor A3(2): 17 reactions and 10 genes.
The model file names no subsystems; reactions are grouped by the subsystem or pathway that their identifiers have in BiGG, VMH, KEGG or MetaCyc, so a group may be only a fragment of its pathway.

1. L-2,4-diaminobutyrate decarboxylase, EC 4.1.1.86
   L-2,4-Diaminobutanoate + H+ -> CO2 + propane-1,3-diamine  (cytoplasm)
   Genes: G_SCO2017

2. 5-aminolevulinate synthase, EC 2.3.1.37
   Glycine + H+ + Succinyl-CoA <-> 5-Amino-4-oxopentanoate + CO2 + Coenzyme A  (cytoplasm)

3. betaine-aldehyde dehydrogenase, EC 1.2.1.8
   Betaine aldehyde + H2O + Nicotinamide adenine dinucleotide -> Glycine betaine + 2 H+ + Nicotinamide adenine dinucleotide - reduced  (cytoplasm)
   Genes: SCO4828 or SC6A9.10c or SCO5666

4. betaine aldehyde:oxygen oxidoreductase, EC 1.1.3.17
   Betaine aldehyde + H2O + O2 -> Glycine betaine + Hydrogen peroxide + H+  (cytoplasm)

5. L-2,4-diaminobutyrate acetyltransferase, EC 2.3.1.178
   L-2,4-Diaminobutanoate + Acetyl-CoA <-> Coenzyme A + N4-acetyl-L-2.4-diaminobutanoate  (cytoplasm)
   Genes: SCI39.11

6. DABA aminotransferase, EC 2.6.1.76
   L-2,4-Diaminobutanoate + 2-Oxoglutarate + H+ <-> L-Aspartate 4-semialdehyde + L-Glutamate  (cytoplasm)
   Genes: SCI39.12 or SC4H2.20

7. L-ectoine synthase, EC 4.2.1.108
   L-ectoine + H2O + H+ -> N4-acetyl-L-2.4-diaminobutanoate  (cytoplasm)
   Genes: ectC

8. Glycine dehydrogenase (decarboxylating), EC 1.4.4.2
   Glycine + Lipoylprotein -> S-Aminomethyldihydrolipoylprotein + CO2  (cytoplasm)
   Genes: SC10A9.20c

9. Phosphatidylserine syntase (n-C15:0), EC 2.7.8.8
   CDP-1,2-dipentadecanoylglycerol + L-Serine -> CMP + H+ + phosphatidylserine (dipentadecanoyl, n-C15:0)  (cytoplasm)
   Genes: SC9C7.03c

10. Phosphatidylserine syntase (n-C17:0), EC 2.7.8.8
   CDP-1,2-diheptadecanoylglycerol + L-Serine -> CMP + H+ + phosphatidylserine (diheptadecanoyl, n-C17:0)  (cytoplasm)
   Genes: SC9C7.03c

11. Phosphatidylserine syntase (ante-iso-C15:0), EC 2.7.8.8
   CDP-1,2-diante-isopentadecanoylglycerol + L-Serine -> CMP + H+ + phosphatidylserine (diante-isopentadecanoyl, ante-iso-C15:0)  (cytoplasm)
   Genes: SC9C7.03c

12. Phosphatidylserine syntase (ante-iso-C17:0), EC 2.7.8.8
   CDP-1,2-diante-isoheptadecanoylglycerol + L-Serine -> CMP + H+ + phosphatidylserine (diante-isoheptadecanoyl, ante-iso-C17:0)  (cytoplasm)
   Genes: SC9C7.03c

13. Phosphatidylserine syntase (iso-C14:0), EC 2.7.8.8
   CDP-1,2-diisotetradecanoylglycerol + L-Serine -> CMP + H+ + phosphatidylserine (diisotetradecanoyl, iso-C14:0)  (cytoplasm)
   Genes: SC9C7.03c

14. Phosphatidylserine syntase (iso-C15:0), EC 2.7.8.8
   CDP-1,2-diisopentadecanoylglycerol + L-Serine -> CMP + H+ + phosphatidylserine (diisopentadecanoyl, iso-C15:0)  (cytoplasm)
   Genes: SC9C7.03c

15. Phosphatidylserine syntase (iso-C16:0), EC 2.7.8.8
   CDP-1,2-diisohexadecanoylglycerol + L-Serine -> CMP + H+ + phosphatidylserine (diisohexadecanoyl, iso-C16:0)  (cytoplasm)
   Genes: SC9C7.03c

16. Phosphatidylserine syntase (iso-C17:0), EC 2.7.8.8
   CDP-1,2-diisoheptadecanoylglycerol + L-Serine -> CMP + H+ + phosphatidylserine (diisoheptadecanoyl, iso-C17:0)  (cytoplasm)
   Genes: SC9C7.03c

17. Phosphatidylserine syntase (iso-C18:0), EC 2.7.8.8
   CDP-1,2-diisooctadecanoylglycerol + L-Serine -> CMP + H+ + phosphatidylserine (diisooctadecanoyl, iso-C18:0)  (cytoplasm)
   Genes: SC9C7.03c

Subsystem: Glycine, serine and threonine metabolism